Organism: Mycobacterium bovis (strain BCG / Pasteur 1173P2)

Sub-pathway: protein N(6)-(lipoyl)lysine from octanoyl-[acyl-carrier-protein]
Step 1 of 2: Octanoyltransferase, gene lipB (BCG_2233), UniProt A1KKQ9, EC 2.3.1.181
  octanoyl-[ACP] + L-lysyl-[protein] = N(6)-octanoyl-L-lysyl-[protein] + holo-[ACP] + H(+) [RHEA:17665]
  Location: Cytoplasm
  Evidence for the pathway: by sequence model
Step 2 of 2: Lipoyl synthase, gene lipA (BCG_2234), UniProt A1KKR0, EC 2.8.1.8
  [[Fe-S] cluster scaffold protein carrying a second [4Fe-4S](2+) cluster] + N(6)-octanoyl-L-lysyl-[protein] + 2 oxidized [2Fe-2S]-[ferredoxin] + 2 S-adenosyl-L-methionine + 4 H(+) = [[Fe-S] cluster scaffold protein] + N(6)-[(R)-dihydrolipoyl]-L-lysyl-[protein] + 4 Fe(3+) + 2 hydrogen sulfide + 2 5'-deoxyadenosine + 2 L-methionine + 2 reduced [2Fe-2S]-[ferredoxin] [RHEA:16585]
  Cofactors: [4Fe-4S] cluster
  Location: Cytoplasm
  Function: Catalyzes the radical-mediated insertion of two sulfur atoms into the C-6 and C-8 positions of the octanoyl moiety bound to the lipoyl domains of lipoate-dependent enzymes, thereby converting the octanoylated domains into lipoylated derivatives.
  Evidence for the pathway: by sequence model

Pathway: protein lipoylation via endogenous pathway (protein modification) in Mycobacterium bovis (strain BCG / Pasteur 1173P2).
